MNXR197908: 4-carboxymethylenebut-2-en-4-olide lactonohydrolase

Reaction: maleylacetate (MNXM1363849) + 2 H(+) (MNXM1) = trans-4-carboxymethylenebut-2-en-4-olide (MNXM732408) + H2O (WATER)
Mass and charge balanced.
EC numbers: 3.1.1.45 (carboxymethylenebutenolidase)

The same reaction in each source database:
- KEGG R06838 (4-carboxymethylenebut-2-en-4-olide lactonohydrolase): trans-4-Carboxymethylenebut-2-en-4-olide + H2O <=> 2-Maleylacetate
- MetaCyc CARBOXYMETHYLENEBUTENOLIDASE-RXN: cis-dienelactone + H2O => 2-maleylacetate + H+
